Proline rich proteins
Organism: Homo sapiens
Source: HGNC, mainclass

Members (5):
PRB1, PRB2, PRB3, PRB4, PRH2